Organism: Homo sapiens

Ligands in cell-cell communication lists:
TIMP2 (Metalloproteinase inhibitor 2): listed by ConnectomeDB2025, NicheNet v2; PMID 12755684, 14631378
TIMP3 (Metalloproteinase inhibitor 3): listed by ConnectomeDB2025, NicheNet v2; inferred from the human pair; PMID 10196161
A2M (Alpha-2-macroglobulin): listed by NicheNet v2
CLDN1 (Claudin-1): listed by NicheNet v2
MMP14 (Matrix metalloproteinase-14): listed by NicheNet v2
MMP16 (Matrix metalloproteinase-16): listed by NicheNet v2
MMP25 (Matrix metalloproteinase-25): listed by NicheNet v2
PZP (Pregnancy zone protein): listed by NicheNet v2
TIMP1 (Metalloproteinase inhibitor 1): listed by NicheNet v2

Receptor: MMP2
Protein name: 72 kDa type IV collagenase